MNXR154528: reaction in the MetaNetX namespace

Reaction: 2-oxoglutarate (MNXM1368744) + beta-alanine (MNXM144) = octaprenyl diphosphate (MNXM1372304) + L-glutamate (MNXM741173)
Not balanced or not checked.
Compounds:
- 2-oxoglutarate (MNXM1368744; chebi:16810), C5H4O5, charge -2, SMILES O=C([O-])CCC(=O)C(=O)[O-]
- beta-alanine (MNXM144; chebi:57966), C3H7NO2, charge 0, SMILES [NH3+]CCC(=O)[O-]
- octaprenyl diphosphate (MNXM1372304; chebi:53045), C40H68O7P2, charge 0, SMILES CC(C)=CCCC(C)=CCCC(C)=CCCC(C)=CCCC(C)=CCCC(C)=CCCC(C)=CCCC(C)=CCOP(=O)(O)OP(=O)(O)O
- L-glutamate (MNXM741173; chebi:29985), C5H8NO4, charge -1, SMILES [NH3+][C@@H](CCC(=O)[O-])C(=O)[O-]

The same reaction in each source database:
- BiGG ALAB: L-Glutamate + All-trans-Octaprenyl diphosphate = 2-Oxoglutarate + Beta-Alanine
